Complex: Eukaryotic translation initiation factor 4F, EIF4A2 and EIF4G1 variant
Organism: Homo sapiens
Complex Portal accession: CPX-5634
Also called: eIF4F; Eukarytoic initiation factor eIF4F
Assembly: Heterotrimer

Eukaryotic translation initiation factor 4F (eIF4F) consists of three subunits, eIF4A, eIF4E, and eIF4G. Cap-dependent translation initiation commences with the binding of the cap structure (m7GTP) found at the 5 prime end of mRNA to eIF4E subunit. The eIF4F complex then loads mRNAs onto the 40S ribosomal subunit together with eIF3. Subunit eIF4A is an ATP-dependent RNA helicase involved in cap recognition and is required for mRNA binding to ribosome. eIF4G subunit serves as a scaffold for eIF4A and eIF4E subunits.

Properties: eIF4F complex assembly is partly coordinated by mTORC1 (CPX-503).

Gene Ontology: eukaryotic translation initiation factor 4F complex (GO:0016281); translation initiation factor activity (GO:0003743); translational initiation (GO:0006413)

Components:
- EIF4E (Eukaryotic translation initiation factor 4E, UniProt P06730), 1 copy
- EIF4G1 (Eukaryotic translation initiation factor 4 gamma 1, UniProt Q04637), 1 copy
- EIF4A2 (Eukaryotic initiation factor 4A-II, UniProt Q14240), 1 copy

EC: 3.6.4.13
PDB structures: 2w97, 4aza
Evidence: biological system reconstruction evidence based on inference from background scientific knowledge used in manual assertion (ECO:0005547)
References: PMID 19239892, PMID 29169064